ModelSEED biochemistry: EC 2.A.59

1 reactions.

Antimonite [inside] <=> Antimonite [outside]
  antimonite  transporter via uniport, rxn05498; EC 2.A.59.-.-; also called antimonite transporter via uniport